Relations of Homo sapiens 7alpha,12alpha-dihydroxy-5beta-cholestan-3-one in Recon X, through Pathway Commons
These relations were computed from reaction records, so a cited paper may support only one of the underlying steps.

7alpha,12alpha-dihydroxy-5beta-cholestan-3-one is produced from 5beta-cholestane-3alpha,7alpha,12alpha-triol [PMID 1591235, 3459552]; 7alpha,12alpha-dihydroxycholest-4-en-3-one [PMID 7508385, 12543708].
7alpha,12alpha-dihydroxy-5beta-cholestan-3-one is used to produce 5beta-cholestane-3alpha,7alpha,12alpha-triol [PMID 1591235, 3459552, 11158055, 12543708].